Protein complexes predicted from mass spectrometry experiments, hu.MAP 3.0, confidence level 2 of 6 (1 is the highest)
Organism: Homo sapiens

Complex 05628.1: SERPINA5, HGFAC, EPSTI1
Complex 05629.1: ZNF622, UHRF1
Complex 05630.1: SLC25A5, SSR4
Complex 05631.1: FOXM1, IL23R, PDF
Complex 05632.1: PODXL, PTPRG, NATD1, PIK3IP1, HSPA12B
Complex 05633.1: ACTN1, RRAS2
Complex 05634.1: PYCR1, PYCR3, PYCR2, NSUN5
Complex 05635.1: PIR, C2orf68
Complex 05636.1: LSM1, LSM6, PATL1, ZNF511, TMCO6, LSM7, LSM5, LSM4
Complex 05637.1: TMEM108, SFXN5
Complex 05638.1: ABHD6, C5AR2
Complex 05639.1: FNTA, AMMECR1L, MACF1
Complex 05640.1: SFTPC, PTGS1, DDR1, ADGRA3, B3GNT4, PLXND1
Complex 05641.1: RGPD3, PNMT, ESRP1
Complex 05642.1: POR, CLCN4, ABCA3, ABCB9, TMEM9B, ARFGEF1
Complex 05643.1: SORBS3, ANKRD54
Complex 05644.1: MECP2, H2BC18
Complex 05645.1: FBLL1, ZNF672, UNC50, DIS3L2, ZNF384, LIN28A
Complex 05646.1: CHRNB2, OCA2, NETO1, ST6GALNAC6, KCNG1, DSE
Complex 05647.1: PIP4K2A, GRM3, MEX3C, MEX3B, PNISR, DIP2C
Complex 05648.1: GLCE, DEFA5, ARHGAP19, SHLD2
Complex 05649.1: CAND2, MTOR, TARBP1, PNPLA8
Complex 05650.1: CX3CL1, ARL17A, SGMS2
Complex 05651.1: KDM5C, ATG4B
Complex 05652.1: SLC18A1, TYW1B, CLN8
Complex 05653.1: CNPY4, RXFP1
Complex 05654.1: OGA, C1QTNF9
Complex 05655.1: SSTR1, SSRP1
Complex 05656.1: ATG2A, LHX6, WDR45
Complex 05657.1: DPP4, CXCL17, RPTN, VSIG10L, FNDC5, KLK13
Complex 05658.1: KIF11, MLF1
Complex 05659.1: TGFBR2, CXorf58, FMN2
Complex 05660.1: BTN2A1, BTN2A2
Complex 05661.1: SCAMP1, SVOPL, MIMS2, RTN4
Complex 05662.1: CTU2, RPUSD2, CCDC120, CYTH4
Complex 05663.1: EYA2, EYA4, EYA3, SIX2
Complex 05664.1: PCK1, SPATA1, ZNF501, MYEOV, CIB3, ZMYM5
Complex 05665.1: MT-CO2, GBF1, IPO11
Complex 05666.1: SREBF2, RDH10, LGR4
Complex 05667.1: TMEM31, VPS13D, UBQLN2, UBQLN1
